beta-Methylglucoside (cpd15585) in ModelSEED biochemistry

formula C7H14O6, charge 0, mass 194.0

Formed in:
- H+ [outside] + beta-Methylglucoside [outside] <=> H+ [inside] + beta-Methylglucoside [inside] (rxn11397)
Consumed in:
- H2O + beta-Methylglucoside <=> D-Glucose + Methanol (rxn09979, EC 3.2.1.21)